One subsystem of Ankrah2021 - Genome scale metabolic model of Drosophila gut microbe Acetobacter pomorum (BioModels MODEL2002040003), a genome-scale metabolic model of Acetobacter pomorum: 14 reactions and 3 genes.

reaction | equation | compartment | EC | gene rule | PMID
Acyl-(acyl carrier protein):phosphate acyltransferase (C12:0) | Dodecanoyl-ACP (n-C12:0ACP) + H+ + Phosphate -> acyl carrier protein + Dodecanoly-phosphate (n-C12:0) | cytoplasm | - | ApDm4_0081 and ApDm4_0644 | -
Acyl-phosphate:glycerol-3-phosphate acyltransferase (C12:0) | Dodecanoly-phosphate (n-C12:0) + Glycerol 3-phosphate -> 1-dodecanoyl-sn-glycerol 3-phosphate + H+ + Phosphate | cytoplasm | - | ApDm4_2558 | -
Acyl-(acyl carrier protein):phosphate acyltransferase (C14:0) | H+ + Myristoyl-ACP (n-C14:0ACP) + Phosphate -> acyl carrier protein + Tetradecanoyl-phosphate (n-C14:0) | cytoplasm | - | ApDm4_0081 and ApDm4_0644 | -
Acyl-phosphate:glycerol-3-phosphate acyltransferase (C14:0) | Glycerol 3-phosphate + Tetradecanoyl-phosphate (n-C14:0) -> 1-tetradecanoyl-sn-glycerol 3-phosphate + H+ + Phosphate | cytoplasm | - | ApDm4_2558 | -
Acyl-(acyl carrier protein):phosphate acyltransferase (C14:1) | H+ + Phosphate + cis-tetradec-7-enoyl-[acyl-carrier protein] (n-C14:1) -> acyl carrier protein + Tetradecanoyl-phosphate (n-C14:1) | cytoplasm | - | ApDm4_0081 and ApDm4_0644 | -
Acyl-phosphate:glycerol-3-phosphate acyltransferase (C14:1) | Glycerol 3-phosphate + Tetradecanoyl-phosphate (n-C14:1) -> 1-tetradec-7-enoyl-sn-glycerol 3-phosphate + H+ + Phosphate | cytoplasm | - | ApDm4_2558 | -
Acyl-(acyl carrier protein):phosphate acyltransferase (C16:0) | H+ + Palmitoyl-ACP (n-C16:0ACP) + Phosphate -> acyl carrier protein + Hexadecanoyl-phosphate (n-C16:0) | cytoplasm | - | ApDm4_0081 and ApDm4_0644 | -
Acyl-phosphate:glycerol-3-phosphate acyltransferase (C16:0) | Glycerol 3-phosphate + Hexadecanoyl-phosphate (n-C16:0) -> 1-hexadecanoyl-sn-glycerol 3-phosphate + H+ + Phosphate | cytoplasm | - | ApDm4_2558 | -
Acyl-(acyl carrier protein):phosphate acyltransferase (C16:1) | H+ + cis-hexadec-9-enoyl-[acyl-carrier protein] (n-C16:1) + Phosphate -> acyl carrier protein + Hexadecanoyl-phosphate (n-C16:1) | cytoplasm | - | ApDm4_0081 and ApDm4_0644 | -
Acyl-phosphate:glycerol-3-phosphate acyltransferase (C16:1) | Glycerol 3-phosphate + Hexadecanoyl-phosphate (n-C16:1) -> 1-hexadec-9-enoyl-sn-glycerol 3-phosphate + H+ + Phosphate | cytoplasm | - | ApDm4_2558 | -
Acyl-(acyl carrier protein):phosphate acyltransferase (C18:0) | H+ + Octadecanoyl-ACP (n-C18:0ACP) + Phosphate -> acyl carrier protein + Octadecanoyl-phosphate (n-C18:0) | cytoplasm | - | ApDm4_0081 and ApDm4_0644 | -
Acyl-phosphate:glycerol-3-phosphate acyltransferase (C18:0) | Glycerol 3-phosphate + Octadecanoyl-phosphate (n-C18:0) -> 1-octadecanoyl-sn-glycerol 3-phosphate + H+ + Phosphate | cytoplasm | - | ApDm4_2558 | -
Acyl-(acyl carrier protein):phosphate acyltransferase (C18:1) | H+ + cis-octadec-11-enoyl-[acyl-carrier protein] (n-C18:1) + Phosphate -> acyl carrier protein + Octadecanoyl-phosphate (n-C18:1) | cytoplasm | - | ApDm4_0081 and ApDm4_0644 | -
Acyl-phosphate:glycerol-3-phosphate acyltransferase (C18:1) | Glycerol 3-phosphate + Octadecanoyl-phosphate (n-C18:1) -> 1-octadec-11-enoyl-sn-glycerol 3-phosphate + H+ + Phosphate | cytoplasm | - | ApDm4_2558 | -

Genes: ApDm4_0081, ApDm4_0644, ApDm4_2558

Subsystem: CDP-Diacylglycerol Biosynthesis